Caption: Mechanism of TMAO inducing NAFLD. TMAO causes NAFLD through four pathways: by affecting oxidative stress, by affecting bile acid production, by promoting increased protein expression, and by directly acting on the liver to reduce glucose tolerance
Paper: The role of trimethylamine N-oxide in disease pathogenesis and the therapeutic potential of traditional Chinese medicine. Zizhen Qin, et al. Front Pharmacol. 2025;16(NA). PMC12328367, F2
Pathway figure: TMAO inducing NAFLD
